Il18bp: innate immunity interactions
Curated in InnateDB. Organism: Mus musculus.

- IL18 interacts with Il18bp (physical association). protein cross-linking with a bifunctional reagent, PMID 10094485